Automatic matches of the figure's words to Homo sapiens gene names (unchecked): SHH, EGFR, FOXM1, CTNNB1, FOXK1, 108348019, JADE1, NDUFA13, RHOA, CARF, TERT, APP, BARX2, TCF4, FOXP1, GRIP1, TDG, HDAC2

Caption: MetaCore enrichment pathway analysis of genes coexpressed with KDM5B in pancreatic cancer. We used the MetaCore platform to analyze genes coexpressed with KDM5B from the associated TCGA database. Our analysis revealed that "WNT/β-catenin signaling" ranked highest in the biological process analysis
Paper: Multiple Comprehensive Analyses Identify Lysine Demethylase KDM as a Potential Therapeutic Target for Pancreatic Cancer. Wan-Jou Shen, et al. Int J Med Sci. 2024;21(11). PMC11373554, F7
Pathway figure: MetaCore enrichment pathway analysis of genes coexpressed with KDM5B in pancreatic cancer
